Reaction: PMF [side 1] + 1-O-alpha-D-glucopyranosyl-D-mannitol [side 1] = PMF [side 2] + 1-O-alpha-D-glucopyranosyl-D-mannitol [side 2]
Mass and charge balanced. Transport between compartments.
Compounds:
- PMF (MNXM01; mnx:PMF), H, charge 1, SMILES [H+]
- 1-O-alpha-D-glucopyranosyl-D-mannitol (MNXM1369099; chebi:192265), C12H24O11, charge 0, SMILES OC[C@@H](O)[C@@H](O)[C@H](O)[C@H](O)CO[C@H]1O[C@H](CO)[C@@H](O)[C@H](O)[C@H]1O

The same reaction in each source database:
- ModelSEED: H+ [outside] + 1-O-beta-D-glucopyranosyl-D-mannitol [outside] = H+ [inside] + 1-O-beta-D-glucopyranosyl-D-mannitol [inside]

Names: TRANS-RXNAVI-26524.ce.brachyexp.CPD-6021_CPD-6021

Source identifiers: ModelSEED rxn29591
MetaNetX MNXR178877
